Pathway: AMP biosynthesis via de novo pathway
Organism: Stenotrophomonas maltophilia (strain R551-3)

Class: Purine metabolism

Sub-pathway: AMP from IMP
Step 1 of 2: Adenylosuccinate synthetase, gene purA (Smal_3013), UniProt B4SS80, EC 6.3.4.4
  IMP + L-aspartate + GTP = N(6)-(1,2-dicarboxyethyl)-AMP + GDP + phosphate + 2 H(+) [RHEA:15753]
  Cofactors: Mg(2+)
  Location: Cytoplasm
  Evidence for the pathway: by sequence model
